Possible Homo sapiens genes, matched automatically to the figure's text: DAO, CUL1, SKP1

Caption: Overview of auxin metabolism, transport and signalling. (a) Auxin levels are maintained through de novo synthesis (blue), conjugation (yellow) and degradation (green). In the well characterised TAA/YUC tryptophan (Trp)‐dependent synthesis pathway, Trp is initially converted into indol‐3‐pyruvate (IPA) by tryptophan aminotransferase (TAA) enzymes. IPA is then converted into indol‐3‐acetic acid (IAA), which is the most common form of auxin, by YUCCA (YUC) enzymes. The levels of IPA intermediate available in a cell can be controlled by the pyridoxal phosphate‐dependent aminotransferase VAS1, which converts IPA back into Trp. Conjugation with amino acids, peptides or sugars regulates the amount of biologically active auxin with enzymes such as Gretchen Hagen 3 (GH3) and UDP‐glucosyl transferase (UGT) conjugating IAA with amino acids or sugars, respectively. Conjugation with amino acids such as alanine and leucine is generally reversible via enzymes such as IAA‐LEUCINE RESISTANT 1‐like (IRL1) and its homologue IAA‐ALANINE RESISTANT 3 (IAR3), whereas conjugation with aspartic acid (Asp) or glutamic acid (Glu) flags auxin for oxidation to 2‐oxindole‐3‐acetic acid (oxIAA) and subsequent degradation. oxIAA can also be generated independently of conjugation by the enzyme DIOXYGENASE FOR AUXIN OXIDATION (DAO). (b) Summary of auxin transport pathways identified in Arabidopsis thaliana. Auxin can move in and out of the cell via plasmodesmata (purple arrow) and diffuse in as IAAH (blue arrow). Other flux is mediated by transporter proteins that are localised in the plasma membrane or endoplasmic reticulum. AUX/LAX (yellow) transporters move auxin into the cell whereas PIN (blue) and ABCB (orange) transporters move auxin out of the cell. Transport between the cytoplasm and endoplasmic reticulum is mediated by PIN (influx and efflux) and PIN‐LIKES (PILS; grey) (influx only) transporters. (c) Canonical auxin signalling pathway. Auxin response factor (ARF) transcription factors bind to auxin response elements (AuxRE) in the promoters of auxin responsive genes. At low concentrations of auxin, Aux/IAA proteins interact with ARFs to inhibit their activity whereas at high concentrations auxin mediates an interaction between Aux/IAA and the TIR1/AFB F‐box protein of the E3 Ubiquitin ligase Skp, Cullin, F‐box containing (SCF) complex. This interaction leads to polyubiquitination of the Aux/IAA and subsequent degradation by the proteasome. As a consequence, ARF inhibition is relieved enabling expression or repression of the auxin responsive gene depending on whether the ARF is an activator or a repressor (only activation is shown).
Paper: Developmental regulation of leaf venation patterns: monocot versus eudicots and the role of auxin. Chiara Perico, et al. New Phytol. 2022 May;234(3):783-803. PMC9994446, F3
Pathway figure: Developmental regulation of leaf venation patterns: monocot versus eudicots and the role of auxin
